MNXR117833: (Z)-biformene synthase

Reaction: diphosphate (MNXM11) + (Z)-biformene (MNXM31933) = ent-copalyl diphosphate (MNXM720)
Mass and charge balanced.
EC numbers: 4.2.3; 4.2.3.-

The same reaction in each source database:
- MetaCyc RXN-12985 ((Z)-biformene synthase): (-)-ent-copalyl diphosphate => (Z)-biformene + diphosphate
- Rhea 40003: ent-copalyl diphosphate = (Z)-biformene + diphosphate
- ModelSEED rxn23288 ((Z)-biformene synthase; RXN-12985.c): Copalyl diphosphate = PPi + H+ + (Z)-biformene
